Regulator: Mubritinib
Type: chemical
Organism: Homo sapiens
Identifier: CID:6444692

Targets:
Mubritinib (chemical) down-regulates ERBB2 by chemical inhibition. Other